Participants:
- 6 x malonyl-CoA [malonyl-CoA(5−)]: CHEBI:57384; formula C24H33N7O19P3S, charge -5; SMILES CC(C)(COP(=O)([O-])OP(=O)([O-])OC[C@H]1O[C@@H](n2cnc3c(N)ncnc32)[C@H](O)[C@@H]1OP(=O)([O-])[O-])[C@@H](O)C(=O)NCCC(=O)NCCSC(=O)CC(=O)[O-]
- acetyl-CoA [acetyl-CoA(4−)]: CHEBI:57288; formula C23H34N7O17P3S, charge -4; SMILES CC(=O)SCCNC(=O)CCNC(=O)[C@H](O)C(C)(C)COP(=O)([O-])OP(=O)([O-])OC[C@H]1O[C@@H](n2cnc3c(N)ncnc32)[C@H](O)[C@@H]1OP(=O)([O-])[O-]
- 4 x H(+) [hydron]: CHEBI:15378; formula H, charge 1; SMILES [H+]
- 2-(2,4-dihydroxy-6-oxidobenzoyl)-5-hydroxy-3-methylbenzenolate: CHEBI:193062; formula C14H10O6, charge -2; SMILES Cc1cc(O)cc([O-])c1C(=O)c1c([O-])cc(O)cc1O
- H2O [water]: CHEBI:15377; formula H2O, charge 0; SMILES O
- 6 x CO2 [carbon dioxide]: CHEBI:16526; formula CO2, charge 0; SMILES O=C=O
- 7 x CoA [coenzyme A(4−)]: CHEBI:57287; formula C21H32N7O16P3S, charge -4; SMILES CC(C)(COP(=O)([O-])OP(=O)([O-])OC[C@H]1O[C@@H](n2cnc3c(N)ncnc32)[C@H](O)[C@@H]1OP(=O)([O-])[O-])[C@@H](O)C(=O)NCCC(=O)NCCS
Reaction SMILES (left to right): CC(C)(COP(=O)([O-])OP(=O)([O-])OC[C@H]1O[C@@H](N2C=NC3=C2N=CN=C3N)[C@H](O)[C@@H]1OP(=O)([O-])[O-])[C@@H](O)C(=O)NCCC(=O)NCCSC(=O)CC(=O)[O-].CC(C)(COP(=O)([O-])OP(=O)([O-])OC[C@H]1O[C@@H](N2C=NC3=C2N=CN=C3N)[C@H](O)[C@@H]1OP(=O)([O-])[O-])[C@@H](O)C(=O)NCCC(=O)NCCSC(=O)CC(=O)[O-].CC(C)(COP(=O)([O-])OP(=O)([O-])OC[C@H]1O[C@@H](N2C=NC3=C2N=CN=C3N)[C@H](O)[C@@H]1OP(=O)([O-])[O-])[C@@H](O)C(=O)NCCC(=O)NCCSC(=O)CC(=O)[O-].CC(C)(COP(=O)([O-])OP(=O)([O-])OC[C@H]1O[C@@H](N2C=NC3=C2N=CN=C3N)[C@H](O)[C@@H]1OP(=O)([O-])[O-])[C@@H](O)C(=O)NCCC(=O)NCCSC(=O)CC(=O)[O-].CC(C)(COP(=O)([O-])OP(=O)([O-])OC[C@H]1O[C@@H](N2C=NC3=C2N=CN=C3N)[C@H](O)[C@@H]1OP(=O)([O-])[O-])[C@@H](O)C(=O)NCCC(=O)NCCSC(=O)CC(=O)[O-].CC(C)(COP(=O)([O-])OP(=O)([O-])OC[C@H]1O[C@@H](N2C=NC3=C2N=CN=C3N)[C@H](O)[C@@H]1OP(=O)([O-])[O-])[C@@H](O)C(=O)NCCC(=O)NCCSC(=O)CC(=O)[O-].CC(=O)SCCNC(=O)CCNC(=O)[C@H](O)C(C)(C)COP(=O)([O-])OP(=O)([O-])OC[C@H]1O[C@@H](N2C=NC3=C2N=CN=C3N)[C@H](O)[C@@H]1OP(=O)([O-])[O-].[H+].[H+].[H+].[H+]>>CC1=C(C(=O)C2=C(O)C=C(O)C=C2[O-])C([O-])=CC(O)=C1.O=C=O.O=C=O.O=C=O.O=C=O.O=C=O.O=C=O.CC(C)(COP(=O)([O-])OP(=O)([O-])OC[C@H]1O[C@@H](N2C=NC3=C2N=CN=C3N)[C@H](O)[C@@H]1OP(=O)([O-])[O-])[C@@H](O)C(=O)NCCC(=O)NCCS.CC(C)(COP(=O)([O-])OP(=O)([O-])OC[C@H]1O[C@@H](N2C=NC3=C2N=CN=C3N)[C@H](O)[C@@H]1OP(=O)([O-])[O-])[C@@H](O)C(=O)NCCC(=O)NCCS.CC(C)(COP(=O)([O-])OP(=O)([O-])OC[C@H]1O[C@@H](N2C=NC3=C2N=CN=C3N)[C@H](O)[C@@H]1OP(=O)([O-])[O-])[C@@H](O)C(=O)NCCC(=O)NCCS.CC(C)(COP(=O)([O-])OP(=O)([O-])OC[C@H]1O[C@@H](N2C=NC3=C2N=CN=C3N)[C@H](O)[C@@H]1OP(=O)([O-])[O-])[C@@H](O)C(=O)NCCC(=O)NCCS.CC(C)(COP(=O)([O-])OP(=O)([O-])OC[C@H]1O[C@@H](N2C=NC3=C2N=CN=C3N)[C@H](O)[C@@H]1OP(=O)([O-])[O-])[C@@H](O)C(=O)NCCC(=O)NCCS.CC(C)(COP(=O)([O-])OP(=O)([O-])OC[C@H]1O[C@@H](N2C=NC3=C2N=CN=C3N)[C@H](O)[C@@H]1OP(=O)([O-])[O-])[C@@H](O)C(=O)NCCC(=O)NCCS.CC(C)(COP(=O)([O-])OP(=O)([O-])OC[C@H]1O[C@@H](N2C=NC3=C2N=CN=C3N)[C@H](O)[C@@H]1OP(=O)([O-])[O-])[C@@H](O)C(=O)NCCC(=O)NCCS.[H]O[H]
Status: approved, chemically balanced.

Enzymes curated in Swiss-Prot (1 proteins, 1 organisms):
- Penicillium aethiopicum: gsfA, Non-reducing polyketide synthase gsfA (D7PI15; physiological direction left-to-right; experimental; PMID:23978092)

Literature: PMID:23978092

These participants make up RHEA:73915: 6 malonyl-CoA + acetyl-CoA + 4 H(+) = 2-(2,4-dihydroxy-6-oxidobenzoyl)-5-hydroxy-3-methylbenzenolate + 6 CO2 + 7 CoA + H2O
